# N-acetyl-D-galactosaminyl-(N-acetylneuraminyl)-D-galactosyl-D-glucosylceramide N-acetylhexosaminohydrolase
KEGG reaction R04586

## Equation
N-Acetyl-D-galactosaminyl-(N-acetylneuraminyl)-D-galactosyl-D-glucosylceramide + H2O <=> GM3 + N-Acetyl-D-galactosamine

## Compounds
H2O (C00001, H2O)
N-Acetyl-D-galactosamine (C01132, C8H15NO6)
GM3 (C04730, C42H73N2O21R)
N-Acetyl-D-galactosaminyl-(N-acetylneuraminyl)-D-galactosyl-D-glucosylceramide (C04884, C50H86N3O26R)

## Substrate-product pairs
N-Acetyl-D-galactosamine / N-Acetyl-D-galactosaminyl-(N-acetylneuraminyl)-D-galactosyl-D-glucosylceramide (RC00049)
GM3 / N-Acetyl-D-galactosaminyl-(N-acetylneuraminyl)-D-galactosyl-D-glucosylceramide (RC00049)

## Pathways
Sphingolipid metabolism (map00600)
Metabolic pathways (map01100)

## Enzymes
beta-N-acetylhexosaminidase (EC 3.2.1.52)

## Orthologs
hexosaminidase (HEXA_B, K12373): human HEXA, HEXB; Arabidopsis HEXO2, HEXO3, HEXO1

## Comment
Same as: R06004
